# SUPV3L1 protein (gene SUPV3L1, UniProt A6QP28, BMDBP01645)

Organism: Bos taurus
Type: enzyme
General function: Replication, recombination and repair

## Associated metabolites
trans-Aconitic acid